Caption: Schematic representation of Hsp90 signaling pathway in Aspergillus sp. Calcineurin is chaperoned by Hsp90, which stabilizes it. There seems to be a number of physical interactions between calcineurin and Hsp90, but our understanding of these interactions is currently limited (more evidence is available for Candida and less for Aspergillus). Protein kinase C (pkcA) is an Hsp90 client (there is also evidence of at least genetic cross-talk between CnA and pkcA). Heat shock response is initiated by the calcium channel MidA, which acts as a stress sensor. The stress signals are integrated by Rom2, which is regarded as the first upstream activator of the cell wall integrity pathway and is a guanine nucleotide exchange factor (GEF). Rom2 activates the Rho1 GTPase, which in turn activates pkcA (Rho1 is also an Hsp90 client) [,]. The latter triggers activation in cascade o Bck1 (bypass of protein kinase C), Mkk2 (mitogen-activated kinase kinase), and Mpka (a MAPK, client of Hsp90, known to regulate the expressions of α-1,3-glucan synthase genes). Mpka could also be activated by Wsc 1,2,3 proteins, which are general stress sensors at cell wall levels in fungi, although direct evidence in Aspergillus seems not to be available yet []. MpkA is translocated to the nucleus, where it activates, by phosphorylation, the RlmA transcription factor, whose activity is necessary for the transcription of genes encoding enzymes responsible for cell wall formation and which is also an Hsp90 partner []. Furthermore, Hsp90 is somehow involved in activating the expression of brlA (possibly also of abaA and wetA). In its turn, BrlA regulates other genes involved in conidiation, among which the most important seem to be abaA and wetA.
Paper: Potential Antifungal Targets for Aspergillus sp. from the Calcineurin and Heat Shock Protein Pathways. Robert Ancuceanu, et al. Int J Mol Sci. 2022 Oct;23(20):12543. PMC9603945, F2
Pathway figure: Antifungal Targets for Aspergillus sp. from the Calcineurin and Heat Shock Protein Pathways
